Organism: Homo sapiens
Type: enzyme
EC: 1.-.-.-
General function: Involved in oxidoreductase activity
Specific function: Can reduce the dialdehyde protein-binding form of aflatoxin B1 (AFB1) to the non-binding AFB1 dialcohol. May be involved in protection of liver against the toxic and carcinogenic effects of AFB1, a potent hepatocarcinogen
Domains: Aldo_ket_red (PF00248)

Associated metabolites
Aflatoxin B1; Selenium; Selenocysteine; Aflatoxin B1 dialcohol; Dialdehyde

Gene Ontology
Function: catalytic activity; oxidoreductase activity
Process: oxidation reduction; metabolic process

References
PMID 15489334, PMID 16710414, PMID 12879023

Protein: Aflatoxin B1 aldehyde reductase member 4 (gene AKR7L, UniProt Q8NHP1, HMDBP09175, locus 1p36.13|1p35-p36.1); also called AFB1 aldehyde reductase 3, AFB1-AR 3, Aldoketoreductase 7-like